Pathway figure: Neuroprotective Potential of Caffeic Acid Phenethyl Ester (CAPE) in CNS Disorders: Mechanistic and Therapeutic Insights
Paper: Neuroprotective Potential of Caffeic Acid Phenethyl Ester (CAPE) in CNS Disorders: Mechanistic and Therapeutic Insights. Namrata Pramod Kulkarni, et al. Curr Neuropharmacol. 2021 Sep 14;19(9):1401-1415. PMC8762179, F1

Caption: Schematic diagram to represent molecular pathways, elucidating the beneficial effects of CAPE in AD. CAPE is known to accord benefits in the pathophysiology of AD through diverse mechanisms. It directly activates the PI3/Akt signaling pathway as well as leads to increased phosphorylation of GSK-3β to yield it inactive. It results in reduced hyperphosphorylation of Tau protein besides causing increased activation and nuclear translocation of Nrf2. Furthermore, this Nrf2 regulates the translation of several proteins like HO-1, which helps in the restoration of oxidative stress imbalance and activation of eNOS. These events in totality help to prevent neuronal death in AD. AD: Alzheimer’s disease, PI3K: Phosphoinositide 3-kinase, Akt: Protein kinase B, GSK3β: Glycogen synthase kinase 3β, Nrf-2: Nuclear factor erythroid 2-related factor 2, eNOS: Endothelial nitric oxide synthase, SOD: Superoxide dismutase, GSH: Glutathione, MDA: Malondialdehyde, HO: Heme oxygenase. (A higher resolution / colour version of this figure is available in the electronic copy of the article).
